# CLEC3A
Organism: Homo sapiens
Protein name: C-type lectin domain family 3 member A

Receptors in cell-cell communication lists:
- CLEC10A (C-type lectin domain family 10 member A): listed by CellTalkDB, LIANA consensus, LRdb, NicheNet v2, OmniPath ligrecextra, Ramilowski 2015, iTALK; putative; PMID 32196115
- CLEC2B (C-type lectin domain family 2 member B): listed by LRdb, NicheNet v2, OmniPath ligrecextra, Ramilowski 2015, iTALK; putative